Reaction: ATP + L-Lysine + beta-Alanine <-> ADP + Phosphate + beta-Alanyl-L-lysine (SABIO-RK)

Gallus gallus: carnosine synthase (EC 6.3.2.11), CARNS1 (D3KCC4). Source: Molecular identification of carnosine synthase as ATP-grasp domain-containing protein 1 (ATPGD1) (PMID 20097752).
  - L-Lysine + beta-Alanine + ATP => ADP + beta-Alanyl-L-lysine + Phosphate; tissue breast muscle; 37 °C; Km(L-Lysine) 0.00142 M, concentration(beta-Alanine) 1e-06 M, concentration(ATP) 0.003 M, Vmax 5.717e-08 mol s^-1 g^-1, kcat/Km(L-Lysine) 4 M^-1 s^-1
Homo sapiens: carnosine synthase (EC 6.3.2.11), CARNS1 (A5YM72). Source: Molecular identification of carnosine synthase as ATP-grasp domain-containing protein 1 (ATPGD1) (PMID 20097752).
  - beta-Alanine + ATP + L-Lysine => ADP + Phosphate + beta-Alanyl-L-lysine; tissue brain; recombinant; 37 °C; kcat/Km(L-Lysine) 0.2 M^-1 s^-1, Km(L-Lysine) 0.00467 M, concentration(ATP) 0.003 M, concentration(beta-Alanine) 1e-06 M, Vmax 1.017e-08 mol s^-1 g^-1
Mus musculus: carnosine synthase (EC 6.3.2.11), Carns1 (Q6ZPS2). Source: Molecular identification of carnosine synthase as ATP-grasp domain-containing protein 1 (ATPGD1) (PMID 20097752).
  - L-Lysine + beta-Alanine + ATP => Phosphate + beta-Alanyl-L-lysine + ADP; tissue muscle; recombinant; 37 °C; concentration(ATP) 0.003 M, kcat/Km(L-Lysine) 0.9 M^-1 s^-1, Km(L-Lysine) 0.00159 M, concentration(beta-Alanine) 1e-06 M, Vmax 1.3e-08 mol s^-1 g^-1